Complex: ELOB-ELOC-HIF1A-VHL complex
Species: Homo sapiens
Database: CORUM
Description: VHL is responsible for the ubiquitination of HIF-1alpha.
Synonyms: HIF1A-VHL-ElonginB-ElonginC complex; HIF1alpha-VBC complex; HIF1A-TCEB1-TCEB2-VHL complex
Functions: intracellular oxygen homeostasis; hypoxia-inducible factor-1alpha signaling pathway
Disease: Mutations in the VHL protein are associated with von Hippel–Lindau cancer predisposition syndrome (OMIM:193300).
Cell line: in vitro
Purification: x-ray crystallography
Reference: PMID 12004076

Subunits (4):
- HIF1A (hypoxia inducible factor 1 subunit alpha): Hypoxia-inducible factor 1-alpha
- VHL (von Hippel-Lindau tumor suppressor): von Hippel-Lindau disease tumor suppressor
- ELOB (elongin B): Elongin-B
- ELOC (elongin C): Elongin-C
